MNXR165475: oximinotransferase

Reaction: pyruvate + acetone oxime = acetone + 2-(hydroxyimino)propanoate
Mass and charge balanced.
EC numbers: 2.6.3.1 (oximinotransferase)

The same reaction in each source database:
- Rhea 11624: 2-(hydroxyimino)propanoate + acetone = acetone oxime + pyruvate
